Pathway figure: Carbon metabolism in the plastids of E
Paper: The Cryptic Plastid of Euglena longa Defines a New Type of Nonphotosynthetic Plastid Organelle. Zoltán Füssy, et al. mSphere. 2020 Sep-Oct;5(5):e00675-20. PMC7580956, F4
Text mining of the figure suggests these Homo sapiens genes: SUFU, FES, GAPDH, AR, RPIA, RPE, PGP

Caption: Carbon metabolism in the plastids of E. longa and E. gracilis. (a) The Calvin-Benson cycle (CBC) resident to this organelle is central to the plastid carbon metabolism, regulated by the ferredoxin/thioredoxin (Fd/Trx) system. Reduction of disulfide bonds by the Fd/Trx system activates several CBC enzymes (FBP, SBP, RPIA, PRK, RBCL; abbreviations explained below). FTR and FD of the Fd/Trx system require for their functioning a posttranslationally added Fe-S prosthetic group provided by the Fe-S assembly system (for details on the SUF pathway of Fe-S cluster assembly in the E. longa plastid, see reference ). GapN apparently mediates the shuttling of reducing equivalent (NADPH) through the exchange of DHAP/GA3P and 3PG, reflecting the cytosolic NADPH/NADP+ ratio and thus the overall metabolic state of the cell. In contrast, the E. gracilis plastid is an energy-converting organelle, harvesting light into chemical energy bound as NADPH and ATP, and subsequently using this bound energy to fix CO2 into organic carbohydrates via the CBC. Enzyme abbreviations are color coded according to their inferred evolutionary origin; see the key. (b) Stoichiometric comparison of reactions converting glyceraldehyde 3-phosphate to 3-phosphoglycerate via glycolysis and the Calvin-Benson pathway. Abbreviations for the CB pathway: 3PG, 3-phosphoglycerate; ALDO, aldolase; DHAP, dihydroxyacetone-phosphate; FBP, fructose-1,6-bisphosphatase; GA3P, glyceraldehyde-3-phosphate; GAPDH, glyceraldehyde-3-phosphate dehydrogenase; PGK, 3-phosphoglygerate kinase; PGP, phosphoglycolate phosphatase; PLGG1, plastid glycolate/glycerate transporter; PRK, phosphoribulokinase; RBCL/RBCS, RuBisCO large/small subunit; RCA, RuBisCO activase; RPE, ribulose-5-phosphate epimerase; RPIA, ribulose-phosphate isomerase A; SBP, sedoheptulose-1,7-bisphosphatase; TCA, tricarboxylic acid; TKTL, transketolase; TPI, triose-phosphate isomerase; TPT, triose-phosphate translocator; ATPC, ADP/ATP translocase. Abbreviations for the Fd/Trx system: FD, ferredoxin; FNR, FD/NADP+ oxidoreductase; FTR, FD/TRX oxidoreductase; TRX, thioredoxin; ATPS, ATP synthase; LHC, light-harvesting complex.
